A KEGG ortholog group

## Reactions catalysed
ATP + FMN <=> Diphosphate + FAD (R00161)
ATP + Riboflavin <=> ADP + FMN (R00549)

## Pathways
Riboflavin metabolism (map00740)
Metabolic pathways (map01100)
Biosynthesis of secondary metabolites (map01110)
Biosynthesis of cofactors (map01240)

## Modules
Riboflavin biosynthesis, plants and bacteria, GTP => riboflavin/FMN/FAD (M00125)

## Functional classification
Enzymes > 2. Transferases > 2.7  Transferring phosphorus-containing groups > 2.7.1  Phosphotransferases with an alcohol group as acceptor > 2.7.1.26  riboflavin kinase
Enzymes > 2. Transferases > 2.7  Transferring phosphorus-containing groups > 2.7.7  Nucleotidyltransferases > 2.7.7.2  FAD synthase

This ortholog is riboflavin kinase / FMN adenylyltransferase.
KEGG ortholog K11753
Symbol: ribF
EC: 2.7.1.26, 2.7.7.2

## Genes in model organisms
Escherichia coli K-12 MG1655: ribF
Bacillus subtilis subsp. subtilis 168: ribC
Mycobacterium tuberculosis H37Rv: ribF
Pseudomonas aeruginosa PAO1: ribF
Synechocystis sp. PCC 6803: slr1882

## Cross-references
COG: COG0196
GO: 0008531 0003919
